Sftpa1: innate immunity interactions
Curated in InnateDB. Organism: Mus musculus.

Itgam interacts with Sftpa1 (physical association). anti bait coimmunoprecipitation, macrophage, ascites, PMID 25965346
Myo18a interacts with Sftpa1 (physical association). anti bait coimmunoprecipitation, macrophage, ascites, PMID 25965346